Familial benign chronic pemphigus
KEGG disease H00844
Also called: Hailey-Hailey disease
Category: Congenital malformation

Familial benign chronic pemphigus, also known as Hailey-Hailey disease, is a rare, autosomal dominant skin disorder. The clinical features are uncomfortable skin blisters and vegetative lesions caused by friction. Lesions generally begin between 20 and 40 years of age. In two third of all cases, positive family history is detected. Mutations in ATP2C1 that encodes a secretory pathway Ca2+/Mn2+-ATPase in the Golgi apparatus impair desmosomal keratinocyte adhesion in Hailey-Hailey disease.

Genes
  ATP2C1 (ATPase secretory pathway Ca2+ transporting 1)

Classification
  Human diseases in ICD-11 classification > 14 Diseases of the skin > Genetic and developmental disorders affecting the skin > EC20  Genetic disorders of keratinisation

Cross-references
  ICD-11: EC20.2
  MeSH: D016506
  OMIM: 169600

References
  Dhitavat J et al. Calcium pumps and keratinocytes: lessons from Darier's disease and Hailey-Hailey disease. Br J Dermatol 150:821-8 (2004) doi:10.1111/j.1365-2133.2004.05904.x
  Hu Z et al. Mutations in ATP2C1, encoding a calcium pump, cause Hailey-Hailey disease. Nat Genet 24:61-5 (2000) doi:10.1038/71701
  Engin B et al. Hailey-Hailey disease: A fold (intertriginous) dermatosis. Clin Dermatol 33:452-5 (2015) doi:10.1016/j.clindermatol.2015.04.006
